HxcZ probable type II secretion system protein (hxcZ, PA0684)

Organism: Pseudomonas aeruginosa PAO1
Location: Cytoplasmic Membrane
General function: extracellular transport

Gene Ontology
Component: type II protein secretion system complex
Process: extracellular transport